Pathway figure: Endothelium-Dependent Cerebral Artery Dilation Mediated by TRPA1 and Ca2+-Activated K+ Channels
Paper: Endothelium-Dependent Cerebral Artery Dilation Mediated by TRPA1 and Ca2+-Activated K+ Channels. Scott Earley, et al. Circ Res. ;104(8):987-994. PMC2966339, Figure 6
Possible Homo sapiens genes, matched automatically to the figure's text: KCNN4, TRPA1, GEM

Caption: EC, endothelial cell; VSMC, vascular smooth muscle cell; IEL, internal elastic lamina; MEGJ, myoendothelial gap junction; AITC, Ally isothiocyanate; KCa3.1, intermediate conductance Ca2+-activated K+ channel; KCa2.3, small conductance Ca2+-activated K+ channel; KIR, inwardly rectifying K+ channel.
